BBOX1 (Homo sapiens): relations recorded in PathBank
These relations were computed from reaction records, so a cited paper may support only one of the underlying steps.

BBOX1 catalyses a step that follows the step catalysed by ABAT [PMID 9753662]; GOT1 [PMID 2225456, 3346220, 6930651, 7113743, 7460273, 9753662 and 2 more]; GOT2; GPT [PMID 1931970, 6497835, 9119391, 9753662, 9866202, 11863375 and 2 more]; GPT2 [PMID 9753662, 9866202, 11863375, 16489927]; TAT.